Gluconeogenesis from L-malic acid

Organism: Pseudomonas aeruginosa PAO1
Source: PAMDB

Proteins
Enolase (eno, PA3635); Fructose-1,6-bisphosphatase class 1 (fbp, PA5110); Glucose-6-phosphate isomerase (pgi, PA4732); NAD-dependent malic enzyme (sfcA, PA3471); Phosphoenolpyruvate synthase (ppsA, PA1770); Phosphoglycerate kinase (pgk, PA0552); Triosephosphate isomerase (tpiA, PA4748)

Metabolites
L-Malic acid; Adenosine diphosphate; Phosphate; Dihydroxyacetone phosphate; NADH; Carbon dioxide; Water; NADP; NADPH; Oxalacetic acid; Pyruvic acid; Succinic acid; Phosphoenolpyruvic acid; 2-Phosphoglyceric acid; Adenosine monophosphate; Hydrogen Ion; Adenosine triphosphate; 3-Phosphoglyceric acid; NAD; Fructose 1,6-bisphosphate; D-Glyceraldehyde 3-phosphate; Glyceric acid 1,3-biphosphate